Pathway figure: USP29 is a negative regulator of pathological cardiac hypertrophy
Paper: Emerging Role of Targeting Deubiquitinating Enzymes to Inhibit Pathological Cardiac Hypertrophy. Ren Ping Liu, et al. J Am Heart Assoc. 2025 Mar 18;14(6). PMC12132781, F1
Automatic matches of the figure's words to Homo sapiens gene names (unchecked): TAC1, TAC3, TAC4, USP29, MAP3K7, NR2C2, COL6A1, COL6A2, COL6A3, COL6A5, COL6A6, COL7A1, COL8A1, COL8A2, COL9A1, COL9A2, COL9A3, COL10A1, COL11A1, COL11A2, COL12A1, COL13A1, COL14A1, COL15A1, COL16A1, COL17A1, COL18A1, COL19A1, COL20A1, COL21A1, COL22A1, COL23A1, COL24A1, COL25A1, COL26A1, COL27A1, COL28A1, COL1A1, COL1A2, COL4A1, COL4A2, COL4A3, COL4A4, COL4A5, COL4A6, COL5A1, COL5A2, COL5A3, MAPK8, MAPK9, MAPK10, CRK, MAPK14, MAPK1, AIMP2, GRAP2, AHSA1, POLDIP2, MAPK11, MAPK12, MAPK13

Caption: (Left and Middle) Experimental workflow summarizing the use of TAC for 4 weeks in both USP29 KO (red) and mice with overexpression of USP29 via injection of AAV9, blue) compared with mice receiving a control vector. Analyses included cardiac functional assessment (echocardiography) and fibrosis analysis (histology), RNA‐seq, RT‐PCR, and studies in NRCMs. (Right) Mechanistic model of TAK1 JNK/p38 signaling pathway inducing pathological cardiac hypertrophy under pressure overload, and anti‐hypertrophic effects with an increase in USP29. AAV9 indicates adeno‐associated virus vector 9; JNK, c‐Jun N‐terminal kinase; KO, knockout; NRCMs, neonatal rat cardiomyocytes; P, phosphate; p38, family of mitogen‐activated protein kinases; RNA‐seq, RNA sequencing; RT‐PCR, real‐time polyerase chain reaction; TAC, transverse aortic constriction; TAK1, transforming growth factor β‐activated kinase 1; Ub, K63‐linked polyubiquitin chains; USP29, ubiquitin‐specific protease 29; and WT, wild‐type
